Pathway figure: Flow chart for selecting SNPs in retinol metabolism pathway genes
Paper: Association study between genetic variants in retinol metabolism pathway genes and prostate cancer risk. Dongliang Cao, et al. Cancer Med. 2020 Dec;9(24):9462-9470. PMC7774741, F1
Candidate Homo sapiens genes, from OCR of the figure and alias matching: MAF, ALDH1A1, ALDH1A3

Caption: Flow chart for selecting SNPs in retinol metabolism pathway genes. MAF minor allele frequency, HWE Hardy–Weinberg equilibrium, LD linkage disequilibrium, FDR false discovery rate
